Caption: Structure of anti-AD natural compounds.
Paper: PI3K/AKT Signal Pathway: A Target of Natural Products in the Prevention and Treatment of Alzheimer’s Disease and Parkinson’s Disease. Hui-Zhi Long, et al. Front Pharmacol. 2021;12:648636. PMC8082498, F2
Pathway figure: PI3K/AKT Signal Pathway: A Target of Natural Products in the Prevention and Treatment of Alzheimer’s Disease and Parkinson’s Disease
